Pathway figure: Quantitative developmental biology in vitro using micropatterning
Paper: Quantitative developmental biology in vitro using micropatterning. Guillaume Blin. Development. 2021 Aug 1;148(15):dev186387. PMC8353268, F4
Text mining of the figure suggests these Homo sapiens genes: NOG, NODAL, NPB

Caption: BMP signalling in micropatterned colonies. (A) Illustration of the theoretical periodic pattern of BMP pathway activity in large colonies. (B) Illustration of the interdependence between colony size and BMP concentration and its effect on fate patterning. (C) Diagram showing that BMP4 induces only one cell fate in microcolonies (same colours as in B). Small arrows indicate autocrine signalling enforcing the same fates within individual colonies. (D) Side view of a BMP4-treated gastruloid. Cell responsiveness to BMP is highest at the edge of the colony owing to differential receptor localisation (Da). BMP induces secondary signals (WNT, which in turn induces NODAL), which form inward travelling waves of signalling that regulate the emergence of the mesendoderm fates (Db). (E) Description of the experimental approach by to test the interplay between BMP and tissue tension during neural plate (NP) patterning. Micropatterned colonies were grown on top of inflatable microchannels. Adding air pressure induces tissue folding and increases BMP responsiveness at the colony centre leading to the neural plate border (NPB) fate in the entire colony. Consistently, BMP response depends directly on cell area in single cell micropattern experiments. BMPR, BMP receptor; ExE, extraembryonic ectoderm; NE, neurectoderm; PPS, posterior primitive streak.
